Simplexvirus mRNA export factor
KEGG ortholog K19443
Symbol: UL54

## Pathways
Herpes simplex virus 1 infection (map05168)

## Networks
Herpes simplex virus 1 (HSV-1) (nt06168)
TLR signaling (nt06517)
HSV ICP27 to IFN signaling pathway (N00575)
HSV ICP27 to Nuclear export of mRNA (N00587)
HSV VP16 to Oct-1-mediated transcription (N00588)

## Functional classification
KEGG Orthology (KO) > Brite Hierarchies > Viral protein families > Viral proteins
Viral proteins > dsDNA viruses > Human herpes simplex virus 1/2

## References
Sandri-Goldin RM. ICP27 mediates HSV RNA export by shuttling through a leucine-rich nuclear export signal and binding viral intronless RNAs through an RGG motif. Genes Dev 12:868-79 (1998) PMID:9512520
Tunnicliffe RB et al. The structure of the folded domain from the signature multifunctional protein ICP27 from herpes simplex virus-1 reveals an intertwined dimer. Sci Rep 5:11234 (2015) doi:10.1038/srep11234
